Curated chemical-gene interactions, Comparative Toxicogenomics Database
Organism: organism not stated

Effects on cell and tissue processes:
- the compound results in decreased response to mycotoxin (PMID 35792220)
- [the compound results in decreased response to mycotoxin] which results in decreased susceptibility to T-2 Toxin (PMID 35792220)

Compound: Methylprednisolone (MeSH D008775)
